Pard6a (par-6 family cell polarity regulator alpha)
Mus musculus, PhosphoSitePlus regulatory sites

Protein type: Adaptor/scaffold; Cell adhesion; Motility/polarity/chemotaxis
UniProt: Q9Z101

Modified sites with a known effect (1):
- S345 phosphorylation: RGDVSGFsL______ | process: cell growth, altered | PMID 20603020
